Relations of Homo sapiens TMEM183A in Comparative Toxicogenomics Database, through Pathway Commons

TMEM183A is affected by benzo[a]pyrene [PMID 26238291]; doxorubicin [PMID 29803840]; leflunomide [PMID 28988120]; methylparaben [PMID 31745603].